# rhlR regulon

Organism: Pseudomonas aeruginosa PAO1
Source: Abasy Atlas

Activated targets (14):
- lecA (PA2570), LecA protein: strong evidence
- lecB (PA3361), fucose-binding lectin PA-IIL: strong evidence
- PA1131, major facilitator superfamily transporter: strong evidence
- hcnA (PA2193), hydrogen cyanide synthase HcnA: strong evidence
- hcnC (PA2195), hydrogen cyanide synthase HcnC: strong evidence
- hcnB (PA2194), hydrogen cyanide synthase HcnB: strong evidence
- rhlB (PA3478), rhamnosyltransferase subunit B: strong evidence
- rhlA (PA3479), rhamnosyltransferase subunit A: strong evidence
- rhlI (PA3476), autoinducer synthesis protein RhlI: strong evidence
- rmlC (PA5164), dTDP-4-dehydrorhamnose 3,5-epimerase: strong evidence
- rmlB (PA5161), dTDP-D-glucose 4,6-dehydratase: strong evidence
- lasB (PA3724), elastase LasB: strong evidence
- rmlD (PA5162), dTDP-4-dehydrorhamnose reductase: strong evidence
- rmlA (PA5163), glucose-1-phosphate thymidylyltransferase: strong evidence

Repressed targets (6):
- pqsD (PA0999), 3-oxoacyl-ACP synthase: strong evidence
- pqsE (PA1000), quinolone signal response protein: strong evidence
- pqsA (PA0996), coenzyme A ligase: strong evidence
- pqsB (PA0997), PqsB protein: strong evidence
- pqsC (PA0998), PqsC protein: strong evidence
- mvfR (PA1003), transcriptional regulator MvfR: strong evidence

Targets with no stated sign (6):
- PA0165, hypothetical protein: strong evidence
- pchF (PA4225), pyochelin synthetase: strong evidence
- PA3564, hypothetical protein: strong evidence
- PA0883, acyl-CoA lyase subunit beta: strong evidence
- PA1473, hypothetical protein: strong evidence
- desB (PA4888), acyl-CoA desaturase: strong evidence

Regulator gene: PA3477, transcriptional regulator RhlR
